BATF3 (basic leucine zipper transcription factor, ATF-like 3)
Signalling relations curated in SPIKE. Organism: Homo sapiens.

Interacts with: CEBPE [PMID 12805554]; ATF3 [PMID 12805554]; PGR [PMID 12650714]